# UBE2J1
Type: protein
Organism: Homo sapiens
Identifier: Q9Y385
Protein name: Ubiquitin-conjugating enzyme E2 J1

Targets:
- UBE2J1 destabilizes DIO (protein family) by ubiquitination. PMID 29892818
- UBE2J1 destabilizes DIO2 by ubiquitination at Lys237, Lys244. PMID 29892818